Glycosaminoglycan biosynthesis - keratan sulfate (SABIO-RK pathway)
Class: Glycan Biosynthesis and Metabolism

1. UDP-N-acetyl-D-glucosamine <-> Mucopolysaccharide